A glycan

[Properties]
Mass: 1510.4
Composition: (Gal)3 (Glc)1 (GlcNAc)2 (LFuc)1 (Neu5Ac)1

This glycan is (Gal)3 (Glc)1 (GlcNAc)2 (LFuc)1 (Neu5Ac)1.
KEGG glycan G02805

[Cross-references]
CCSD
GlyTouCan: G07822HH
JCGGDB: JCGG-STR009755

[References]
Gronberg G et al. Isolation of monosialyated oligosaccharides from human milk and structural analysis of three new compounds. Carbohydr Res 191:261-78 (1989) PMID:2582462
